Haecon_GEMv05: Pyruvate metabolism
Organism: Haemonchus contortus
28 reactions and 30 genes.

- malate + NAD+ => CO2 + NADH + pyruvate in the mitochondria. (S)-malate:NAD+ oxidoreductase (decarboxylating) (EC 1.1.1.38, 1.1.1.39), encoded by V3C99_010853. PMID 15989682, 16171388, 4407365, 4778267, 7757881, 8106447.
- ATP + HCO3- + pyruvate => ADP + H+ + OAA + Pi in the mitochondria. Pyruvate:carbon-dioxide ligase (ADP-forming) (EC 6.4.1.1), encoded by V3C99_011705 or V3C99_015200. PMID 12437512, 7918683.
- GTP + OAA => CO2 + GDP + PEP in the mitochondria. GTP:oxaloacetate carboxy-lyase (adding GTP (EC 4.1.1.32), encoded by V3C99_002776 or V3C99_005913. PMID 11851336, 14505680, 728402, 8325643, 8645161.
- H+ + NADH + pyruvate <=> L-lactate + NAD+ in the mitochondria. (S)-Lactate:NAD+ oxidoreductase (EC 1.1.1.27), encoded by V3C99_013569 or V3C99_013570. PMID 12042361, 17045662, 7449128, 9927705, 18253497.
- malate + NADP+ => CO2 + NADPH + pyruvate in the cytosol. (S)-Malate:NADP+ oxidoreductase(oxaloacetate-decarboxylating) (EC 1.1.1.38, 1.1.1.40), encoded by V3C99_001447 or V3C99_010854. PMID 15989682, 16171388, 1935931, 4407365, 4778267, 7757881, 8106447.
- D-lactate + NAD+ <=> H+ + NADH + pyruvate in the cytosol. (R)-Lactate:NAD+ oxidoreductase (EC 1.1.2.4), encoded by V3C99_014480.
- malate + NADP+ => CO2 + NADPH + pyruvate in the mitochondria. (S)-Malate:NADP+ oxidoreductase(oxaloacetate-decarboxylating) (EC 1.1.1.38, 1.1.1.40), encoded by V3C99_010853. PMID 15989682, 16171388, 1935931, 4407365, 4778267, 7757881, 8106447.
- GTP + OAA => CO2 + GDP + PEP in the cytosol. GTP:oxaloacetate carboxy-lyase (adding GTP (EC 4.1.1.32), encoded by V3C99_002776 or V3C99_005913. PMID 11851336, 14505680, 728402, 8325643, 8645161.
- CDP + H+ + PEP => CTP + pyruvate in the cytosol. CTP:pyruvate 2-O-phosphotransferase (EC 2.7.1.40), encoded by V3C99_004969 or V3C99_004970 or V3C99_004974. PMID 1009117, 7154942.
- H2O + lactaldehyde + NAD+ => 2 H+ + L-lactate + NADH in the mitochondria. MAR08506 (EC 1.2.1.3), encoded by V3C99_001141 or V3C99_001712 or V3C99_013685 or V3C99_013686.
- (R)-S-lactoylglutathione + H2O => D-lactate + GSH + H+ in the mitochondria. (R)-S-Lactoylglutathione hydrolase (EC 3.1.2.6), encoded by V3C99_011667.
- DHAP => methylglyoxal + Pi in the cytosol. glycerone-phosphate phosphate-lyase (methylglyoxal-forming), encoded by V3C99_008624.
- GSH + methylglyoxal => (R)-S-lactoylglutathione in the cytosol. (R)-S-Lactoylglutathione methylglyoxal-lyase (isomerizing) (EC 4.4.1.5), encoded by V3C99_001757 or V3C99_013687.
- (R)-S-lactoylglutathione + H2O => D-lactate + GSH + H+ in the cytosol. (R)-S-Lactoylglutathione hydrolase (EC 3.1.2.6), encoded by V3C99_011667.
- D-lactate [cytosol] + 2 ferricytochrome C [mitochondria] => 2 ferrocytochrome C [mitochondria] + 2 H+ [cytosol] + pyruvate [cytosol]. (R)-Lactate:ferricytochrome-c 2-oxidoreductase (EC 1.1.2.4), encoded by V3C99_014480.
- (R)-S-lactoylglutathione + H+ + NADH <=> D-lactaldehyde + GSH + NAD+ in the cytosol. (R)-Lactaldehyde:NAD+ oxidoreductase (glutathione-formylating) (EC 1.1.1.1), encoded by V3C99_015227 or V3C99_016776.
- D-lactaldehyde + H2O + NAD+ => D-lactate + 2 H+ + NADH in the cytosol. (R)-Lactaldehyde:NAD+ 2-oxidoreductase (EC 1.2.1.3), encoded by V3C99_001141 or V3C99_001712 or V3C99_013685 or V3C99_013686.
- D-lactaldehyde + H+ + NADPH => NADP+ + propane-1,2-diol in the cytosol. MAR08509 (EC 1.1.1.21, 1.1.1.2), encoded by V3C99_000626 or V3C99_006736 or V3C99_007720.
- NAD+ + propane-1,2-diol => D-lactaldehyde + H+ + NADH in the cytosol. MAR08507, encoded by V3C99_015227 or V3C99_016776.
- NAD+ + propane-1,2-diol => H+ + lactaldehyde + NADH in the cytosol. MAR08508, encoded by V3C99_015227 or V3C99_016776.
- H+ + lactaldehyde + NADPH => NADP+ + propane-1,2-diol in the cytosol. Propane-1,2-diol:NADP+ 1-oxidoreductase (EC 1.1.1.21), encoded by V3C99_000626 or V3C99_006736 or V3C99_007720.
- H2O + lactaldehyde + NAD+ => 2 H+ + L-lactate + NADH in the cytosol. MAR08503 (EC 1.2.1.4, 1.2.1.5), encoded by V3C99_001141 or V3C99_001712.
- 2 ferricytochrome C [mitochondria] + L-lactate [cytosol] => 2 ferrocytochrome C [mitochondria] + 2 H+ [cytosol] + pyruvate [cytosol]. (S)-Lactate:ferricytochrome-c 2-oxidoreductase (EC 1.1.2.4), encoded by V3C99_014480.
- H+ + methylglyoxal + NADH => lactaldehyde + NAD+ in the cytosol. Lactaldehyde:NAD+ 1-oxidoreductase (EC 1.1.1.21), encoded by V3C99_000626 or V3C99_006736 or V3C99_007720.
- H+ + methylglyoxal + NADPH => hydroxyacetone + NADP+ in the cytosol. MAR08497 (EC 1.1.1.21, 1.1.1.2), encoded by V3C99_000626 or V3C99_006736 or V3C99_007720.
- H+ + hydroxyacetone + NADPH => NADP+ + propane-1,2-diol in the cytosol. MAR08500 (EC 1.1.1.21, 1.1.1.2), encoded by V3C99_000626 or V3C99_006736 or V3C99_007720.
- D-glyceraldehyde 3-phosphate => methylglyoxal + Pi in the cytosol. glycerone-phosphate phosphate-lyase (methylglyoxal-forming) (EC 4.2.3.3), no gene assigned.
- H2O + NAD+ + D-lactaldehyde => D-lactate + 2 H+ + NADH in the mitochondria. Lactaldehyde Dehydrogenase, Mitochondrial (EC 1.2.1.3), encoded by V3C99_010943 or V3C99_011242 or V3C99_012772 or V3C99_013685 or V3C99_013686 or V3C99_017838. PMID 15987839, 2296157, 6487654.